CD28 (Homo sapiens): relations recorded in INOH
Pathway Commons derived these pairs by rule from the database's reactions. Any PMIDs belong to those reactions, and may not test the pair. Where INOH names a whole class, such as kinases, every member is listed, tested or not.

CD28 has its phosphorylation controlled by FYN [PMID 7568038, 8673699, 14647476]; LCK [PMID 7568038, 8673699, 14647476].
CD28 has its state changed by LCK [PMID 7568038, 8662792, 8673699, 14647476].